Data on one enzyme class from the literature (BRENDA) (part 1 of 2)

Reaction and mechanism:
- (S)-malate + NAD+ = pyruvate + CO2 + NADH + H+ (stepwise reaction mechanism in which hydride transfer preceeds decarboxylation); Ascaris suum [Karsten 1994]

Natural substrates and products:
- (S)-malate + NAD+ -> CO2 + pyruvate + NADH; Sinorhizobium meliloti, Ascaris suum, Mangifera indica, Schizosaccharomyces pombe, Panicum miliaceum, Atriplex spongiosa, Urochloa panicoides, Escherichia coli, Zea mays, Digitaria sanguinalis, Megathyrsus maximus, Eleusine indica, Eriochloa borumensis, Klebsiella aerogenes, Proteus vulgaris, Citrobacter freundii, Clostridium tetanomorphum, Agrobacterium tumefaciens, Erwinia aroidea, Escherichia coli K-12, Escherichia coli W, Escherichia coli B, Klebsiella aerogenes IFO 3320, Lactiplantibacillus plantarum, Leuconostoc mesenteroides, Lactiplantibacillus plantarum B38, Saccharomyces cerevisiae, Rattus norvegicus [Driscoll 1997, Chooback 1997, Srivatava 1996, Viljoen 1998, Karsten 1994, Driscoll 1993, Furbank 1991, Rao 1985, Park 1984, Kiick 1984, Cook 1983, Yamaguchi 1979, Milne 1979, Rhathnam 1978, Iwakura 1978, Landsperger 1976, Yamaguchi 1974, Schutz 1973, Fuck 1973, Yamaguchi M.; Tokushige 1973, Sauer 1973, Kaufman 1951]
- (S)-malate + NAD+ -> pyruvate + CO2 + NADH; Escherichia coli, Rattus norvegicus [Hou 2011, Hasan 2015]
- (S)-malate + NAD+ -> pyruvate + CO2 + NADH (enzyme is involved in carbon fixation and metabolism, regulation of the pathways, overview); Portulaca oleracea [Lara 2004]
- (S)-malate + NAD+ -> pyruvate + CO2 + NADH (regulation of the pathway, metabolic flux and source-sink study, C4 photosynthetic metabolism in response to changes in the source-sink balance, modeling of a system of single-rooted leaves without petioles, overview); Amaranthus cruentus [Sawada 2002]
- (S)-malate + NAD+ -> pyruvate + CO2 + NADH (via decarboxylation of oxaloacetate); Escherichia coli K-12 [Wang 2007]
- (S)-malate + NAD+ <=> CO2 + pyruvate + NADH; Ascaris suum [Park 1986]
- (S)-malate + NAD+ <=> pyruvate + CO2 + NADH; Homo sapiens, Escherichia coli [Hsieh 2014, Liu 2021]
- (S)-malate + NAD+ <=> pyruvate + CO2 + NADH + H+; Mus musculus [Lee 2020]
- (S)-malate + NADP+ -> CO2 + pyruvate + NADPH (20% activity compared to cofactor NAD+); Sinorhizobium meliloti [Driscoll 1997]
- (S)-malate + NADP+ -> pyruvate + CO2 + NADPH; Rattus norvegicus [Hasan 2015]
- oxaloacetate + NADH -> L-malate + NAD+; Escherichia coli [Yamaguchi 1979]
- Oxaloacetate => CO2 + pyruvate; Sinorhizobium meliloti, Ascaris suum, Mangifera indica, Schizosaccharomyces pombe, Panicum miliaceum, Atriplex spongiosa, Urochloa panicoides, Escherichia coli, Zea mays, Digitaria sanguinalis, Megathyrsus maximus, Eleusine indica, Eriochloa borumensis, Klebsiella aerogenes, Proteus vulgaris, Citrobacter freundii, Clostridium tetanomorphum, Agrobacterium tumefaciens, Erwinia aroidea, Escherichia coli K-12, Escherichia coli W, Escherichia coli B, Klebsiella aerogenes IFO 3320, Lactiplantibacillus plantarum, Leuconostoc mesenteroides, Lactiplantibacillus plantarum B38, Saccharomyces cerevisiae, Rattus norvegicus [Driscoll 1997, Chooback 1997, Srivatava 1996, Viljoen 1998, Karsten 1994, Driscoll 1993, Furbank 1991, Rao 1985, Park 1986, Park 1984, Kiick 1984, Cook 1983, Yamaguchi 1979, Milne 1979, Rhathnam 1978, Iwakura 1978, Landsperger 1976, Yamaguchi 1974, Schutz 1973, Fuck 1973, Yamaguchi M.; Tokushige 1973, Sauer 1973, Kaufman 1951]
- pyruvate + CO2 + NADH + H+ -> (S)-malate + NAD+; Escherichia coli [Skorokhodova 2018]
- pyruvate + CO2 + NADH + H+ <=> (S)-malate + NAD+; Mus musculus [Lee 2020]
- pyruvate + CO2 + NADH <=> (S)-malate + NAD+; Escherichia coli [Liu 2021]
- pyruvate + NADH + H+ -> L-lactate + NAD+; Escherichia coli [Yamaguchi 1979]
- pyruvate + NADH + H+ <=> L-lactate + NAD+; Ascaris suum [Park 1986]

Substrates and products:
- (S)-malate + NAD+ -> CO2 + pyruvate + NADH; Ascaris suum [Aktas 2008]
- (S)-malate + NAD+ -> pyruvate + CO2 + NADH; Amaranthus cruentus, Portulaca oleracea, Rattus norvegicus, Homo sapiens, Mus musculus [Sawada 2002, Lara 2004, MacDonald 2009]
- (S)-malate + NAD+ <=> CO2 + pyruvate + NADH; Sinorhizobium meliloti, Ascaris suum, Mangifera indica, Schizosaccharomyces pombe, Panicum miliaceum, Atriplex spongiosa, Urochloa panicoides, Escherichia coli, Zea mays, Digitaria sanguinalis, Megathyrsus maximus, Eleusine indica, Eriochloa borumensis, Klebsiella aerogenes, Proteus vulgaris, Citrobacter freundii, Clostridium tetanomorphum, Agrobacterium tumefaciens, Erwinia aroidea, Escherichia coli K-12, Escherichia coli W, Escherichia coli B, Klebsiella aerogenes IFO 3320, Lactiplantibacillus plantarum, Leuconostoc mesenteroides, Lactiplantibacillus plantarum B38, Saccharomyces cerevisiae, Rattus norvegicus, Brevundimonas diminuta, Brevundimonas diminuta IFO13182 [Driscoll 1997, Chooback 1997, Srivatava 1996, Viljoen 1998, Karsten 1994, Driscoll 1993, Furbank 1991, Rao 1985, Park 1984, Kiick 1984, Cook 1983, Yamaguchi 1979, Milne 1979, Rhathnam 1978, Iwakura 1978, Landsperger 1976, Yamaguchi 1974, Schutz 1973, Fuck 1973, Yamaguchi M.; Tokushige 1973, Sauer 1973, Kaufman 1951, Zheng 2009]
- (S)-malate + NAD+ <=> pyruvate + CO2 + NADH + H+; Escherichia coli [Liu 2021]
- (S)-malate + NADP+ -> CO2 + pyruvate + NADPH; Escherichia coli W [Yamaguchi M.; Tokushige 1973]
- (S)-malate + nicotinamide cytosine dinucleotide <=> ?; Escherichia coli [Liu 2021]
- oxaloacetate + NADH -> (S)-malate + NAD+ (divalent metal ions are required); Escherichia coli [Yamaguchi 1979]
- Oxaloacetate => CO2 + pyruvate (Mg2+ or Mn2+ are required); Ascaris suum [Park 1986]
- Oxaloacetate => CO2 + pyruvate (NAD+ inhibits oxaloacetate decarboxylation activity); Escherichia coli W [Yamaguchi M.; Tokushige 1973]
- pyruvate + CO2 + NADH + H+ <=> (S)-malate + NAD+; Escherichia coli [Liu 2021]
- pyruvate + NADH + H+ -> (S)-lactate + NAD+; Escherichia coli [Yamaguchi 1979]
- pyruvate + NADH + H+ <=> (S)-lactate + NAD+; Ascaris suum [Park 1986]

Cofactors:
- the isoenzyme can also use NADP+ but is more effective with NAD+; Homo sapiens [Hsieh 2014]
- NAD+; Sinorhizobium meliloti, Ascaris suum, Mangifera indica, Schizosaccharomyces pombe, Panicum miliaceum, Atriplex spongiosa, Urochloa panicoides, Escherichia coli, Zea mays, Digitaria sanguinalis, Megathyrsus maximus, Eleusine indica, Eriochloa borumensis, Klebsiella aerogenes, Proteus vulgaris, Citrobacter freundii, Clostridium tetanomorphum, Agrobacterium tumefaciens, Erwinia aroidea, Escherichia coli K-12, Escherichia coli W, Escherichia coli B, Lactiplantibacillus plantarum, Leuconostoc mesenteroides, Saccharomyces cerevisiae, Rattus norvegicus, Amaranthus cruentus, Portulaca oleracea, Brevundimonas diminuta, Homo sapiens, Mus musculus [Driscoll 1997, Chooback 1997, Srivatava 1996, Viljoen 1998, Karsten 1994, Driscoll 1993, Furbank 1991, Rao 1985, Park 1986, Park 1984, Kiick 1984, Cook 1983, Yamaguchi 1979, Milne 1979, Rhathnam 1978, Iwakura 1978, Landsperger 1976, Yamaguchi 1974, Schutz 1973, Fuck 1973, Yamaguchi M.; Tokushige 1973, Sauer 1973, Kaufman 1951, Sawada 2002, Lara 2004]
- NAD+; further papers [Aktas 2008, Zheng 2009, Hou 2011, Hsieh 2014, Hasan 2015, Lee 2020, Liu 2021]
- NAD+ (dependent on); Escherichia coli K-12 [Wang 2007]
- NAD+ (dual cofactor specificity for NAD+ and NADP+, but shows higher affinity for NAD+, mitochondrial malic enzyme ME2 activity is one-third to one-half as active in the presence of a saturating concentration of NADP+ compared to a saturating concentration of NAD+); Rattus norvegicus, Homo sapiens, Mus musculus [MacDonald 2009]
- NADH; Homo sapiens, Rattus norvegicus, Escherichia coli, Mus musculus [Hsieh 2014, Hasan 2015, Skorokhodova 2018, Lee 2020]
- NADP+; Sinorhizobium meliloti, Saccharomyces cerevisiae, Homo sapiens, Rattus norvegicus [Driscoll 1997, Fuck 1973, Hsieh 2014, Hasan 2015]
- NADP+ (2% activity); Escherichia coli W [Yamaguchi M.; Tokushige 1973]
- NADPH; Homo sapiens, Rattus norvegicus [Hsieh 2014, Hasan 2015]
- nicotinamide cytosine dinucleotide; Escherichia coli [Liu 2021]

Metals and ions:
- Co2+; Escherichia coli W [Yamaguchi M.; Tokushige 1973]
- Co2+ (at 0.002 mM MgCl2 enzyme activity is reduced to 25% without additional divalent cations, activity is restored with 0.5 or 5.0 mM CoCl2); Sinorhizobium meliloti [Driscoll 1997]
- Cs+ (30 mM Na+L-malate instead of K+L-malate reduces enzyme activity to 18% in the presence of 3 mM MnCl2, activity is restored with 5 or 50 mM CsCl); Sinorhizobium meliloti [Driscoll 1997]
- K+ (30 mM Na+L-malate instead of K+L-malate reduces enzyme activity to 18% in the presence of 3 mM MnCl2, activity is restored with 50 mM KCl); Sinorhizobium meliloti [Driscoll 1997]
- Mg2+; Escherichia coli W, Portulaca oleracea [Yamaguchi M.; Tokushige 1973, Lara 2004]
- Mg2+ (at 0.002 mM MgCl2 enzyme activity is reduced to 25% without additional divalent cations, activity is restored with 0.5 or 5.0 mM MgCl2); Sinorhizobium meliloti [Driscoll 1997]
- Mg2+ (complex sigmoidal saturation curve of free malate concentration in the presence of 5 mM Mg2+); Escherichia coli [Milne 1979]
- Mg2+ (stabilizes two distinct conformational states of the enzyme, which differ in response to various substrate and effector concentrations); Escherichia coli [Cook 1983]
- Mn2+; Saccharomyces cerevisiae, Escherichia coli W [Fuck 1973, Yamaguchi M.; Tokushige 1973]
- Mn2+ (Mn2+ protects enzyme against heat denaturation); Lactiplantibacillus plantarum [Kaufman 1951]
- Mn2+ (at 0.002 mM MgCl2 enzyme activity is reduced to 25% without additional divalent cations, activity is restored with 0.5 or 5.0 mM MnCl2); Sinorhizobium meliloti [Driscoll 1997]
- Mn2+ (hyperbolic saturation curve of free malate concentration in the presence of 0.3 mM Mn2+); Escherichia coli [Milne 1979]
- Mn2+ (required); Escherichia coli K-12 [Wang 2007]
- Mn2+ (stabilizes two distinct conformational states of the enzyme, which differ in response to various substrate and effector concentrations); Escherichia coli [Cook 1983]
- Ni2+ (requirement for divalent cation); Escherichia coli W [Yamaguchi M.; Tokushige 1973]
- Zn2+ (requirement for divalent cation); Escherichia coli W [Yamaguchi M.; Tokushige 1973]

Activators (+):
- cytosolic NADP+-dependent malic enzyme (c-NADP-ME) is neither a cooperative nor an allosteric enzyme; Homo sapiens [Hsieh 2014]
- 5,5'-dithiobis(2-nitrobenzoic acid) (0.5 mM, 2.7fold increase in oxaloacetate reduction activity); Escherichia coli [Yamaguchi 1979]
- alpha-methyl-DL-aspartate (1.35fold activation); Escherichia coli W [Yamaguchi 1974]
- aspartate; Escherichia coli [Cook 1983]
- aspartate (0.005 mM, 15% activation); Escherichia coli W [Iwakura 1978]
- aspartate (0.005 mM, 18% activation); Citrobacter freundii [Iwakura 1978]
- aspartate (0.005 mM, 20% activation); Erwinia aroidea, Escherichia coli K-12, Escherichia coli B [Iwakura 1978]
- aspartate (0.005 mM, 35% activation); Proteus vulgaris [Iwakura 1978]
- ATP (68% activation, 2 mM ATP, 0.005 mM CoA, 5 mM malate, 2 mM NAD+, 4 mM Mn2+); Urochloa panicoides [Furbank 1991]
- beta-methyl-DL-aspartate (1.34fold activation); Escherichia coli W [Yamaguchi 1974]
- CoA; Urochloa panicoides [Furbank 1991]
- CoA (sigmoidal response to CoA concentration); Atriplex spongiosa [Furbank 1991]
- D-Aspartate (2 mM, 1.27fold activation); Escherichia coli W [Yamaguchi 1974]
- fumarate; Rattus norvegicus, Homo sapiens, Mus musculus [MacDonald 2009]
- fumarate (0.7 mM, 2.1fold activation); Ascaris suum [Landsperger 1976]
- fumarate (mitochondrial NAD(P)+-dependent malic enzyme (m-NAD(P)-ME) is allosterically activated by fumarate); Homo sapiens [Hsieh 2014]
- L-aspartate; Escherichia coli W [Yamaguchi M.; Tokushige 1973]
- L-aspartate (2 mM, 1.35fold activation); Escherichia coli W [Yamaguchi 1974]
- N-ethylmaleimide (1 mM, 8.9fold increase in oxaloacetate reduction activity); Escherichia coli [Yamaguchi 1979]
- NH4+ (30 mM Na+L-malate instead of K+L-malate reduces enzyme activity to 18% in the presence of 3 mM MnCl2, activity is restored with 5 or 50 mM NH4Cl); Sinorhizobium meliloti [Driscoll 1997]
- p-chloromercuribenzoate (0.02 mM, 2.5fold increase in oxaloacetate reduction activity); Escherichia coli [Yamaguchi 1979]
- phosphoenolpyruvate (0.5 mM); Saccharomyces cerevisiae [Fuck 1973]
- succinate; Rattus norvegicus [Sauer 1973]
- UTP (35% activation, 2 mM UTP, 0.005 mM CoA, 5 mM malate, 2 mM NAD+, 4 mM Mn2+); Urochloa panicoides [Furbank 1991]

Inhibitors (-):
- in vivo inhibition of the enzyme by oxidation, activity in leaves held under continuous light is reduced by 20-40%; Amaranthus cruentus [Sawada 2002]
- synthesis and inhibitor potencies of triazole moiety-containing nucleotide analogues, overview. The synthesis involves two key steps, the lipase-mediated selective deacylation of 1-azido-2,3,5-tri-O-acetyl-beta-D-ribofuranoside and the Huisgen 1,3-dipolar cycloaddition between terminal alkynes and the 1-azido ribofuranoside derivative; Escherichia coli [Hou 2011]
- water stress reduces the enzyme activity in vivo; Portulaca oleracea [Lara 2004]
- 1,10-phenanthroline (0.025 mM, 70% activity lost after 5 min); Escherichia coli W [Yamaguchi M.; Tokushige 1973]
- 1-(5-O-phosphono-beta-D-ribofuranosyl)-4-[2-(trifluoromethyl)phenyl]-1H-1,2,3-triazole; Escherichia coli [Hou 2011]
- 2-methylbutanoate (5.22 mM, competitive inhibitor, 60% inhibition at pH 7.5, 54% inhibition at pH 7.0); Ascaris suum [Landsperger 1976]
- 2-methylpentanoate (5.22 mM, competitive inhibitor, 45% inhibition at pH 7.5, 40% inhibition at pH 7.0); Ascaris suum [Landsperger 1976]
- 4,4'-dithiodipyridine (sulfhydryl reagent, rapid and complete loss of activity, presence of Mg2+ or Mn2+ enhances inactivation rate); Ascaris suum [Kiick 1984]
- 4-(2-aminophenyl)-1-(5-O-phosphono-beta-D-ribofuranosyl)-1H-1,2,3-triazole; Escherichia coli [Hou 2011]
- 4-(2-fluorophenyl)-1-(5-O-phosphono-beta-D-ribofuranosyl)-1H-1,2,3-triazole; Escherichia coli [Hou 2011]
- 4-(2-hydroxyethyl)-1-(5-O-phosphono-beta-D-ribofuranosyl)-1H-1,2,3-triazole; Escherichia coli [Hou 2011]
- 4-(2-methylphenyl)-1-(5-O-phosphono-beta-D-ribofuranosyl)-1H-1,2,3-triazole; Escherichia coli [Hou 2011]
- 4-(4-fluorophenyl)-1-(5-O-phosphono-beta-D-ribofuranosyl)-1H-1,2,3-triazole; Escherichia coli [Hou 2011]
- 4-(4-methoxyphenyl)-1-(5-O-phosphono-beta-D-ribofuranosyl)-1H-1,2,3-triazole; Escherichia coli [Hou 2011]
- 4-(naphthalen-1-yl)-1-(5-O-phosphono-beta-D-ribofuranosyl)-1H-1,2,3-triazole; Escherichia coli [Hou 2011]
- 4-phenyl-1-(5-O-phosphono-beta-D-ribofuranosyl)-1H-1,2,3-triazole; Escherichia coli [Hou 2011]
- 5,5'-dithiobis(2-nitrobenzoic acid) (inhibition of decarboxylation activity); Escherichia coli [Yamaguchi 1979]
- 5,5'-dithiobis(2-nitrobenzoic acid) (sulfhydryl reagent, rapid and complete loss of activity, presence of Mg2+ or Mn2+ enhances inactivation rate); Ascaris suum [Kiick 1984]
- acetyl-CoA (0.005 mM, 18% inhibition, 0.01 mM, 42% inhibition, 0.1 mM, 68% inhibition); Sinorhizobium meliloti [Driscoll 1997]
- acetyl-CoA (allosteric inhibition); Escherichia coli [Cook 1983]
- ADP; Panicum miliaceum [Furbank 1991]
- ADP (26% inhibition,2 mM ADP, 0.005 mM CoA, 5 mM malate, 2 mM NAD+, 4 mM Mn2+); Urochloa panicoides [Furbank 1991]
- ADP (57% inhibition, 2 mM ADP, 0.01 mM CoA, 1 mM malate, 2 mM NAD+, 4 mM Mn2+); Atriplex spongiosa [Furbank 1991]
- AgNO3 (inhibition with 20 mM, complete inhibition with 300 mM); Mangifera indica [Srivatava 1996]
- AMP; Panicum miliaceum [Furbank 1991]
- AMP (39% inhibition, 2 mM AMP, 0.005 mM CoA, 5 mM malate, 2 mM NAD+, 4 mM Mn2+); Urochloa panicoides [Furbank 1991]
- AMP (50% inhibition, 2 mM AMP, 0.01 mM CoA, 1 mM malate, 2 mM NAD+, 4 mM Mn2+); Atriplex spongiosa [Furbank 1991]
- ATP; Panicum miliaceum, Homo sapiens, Mus musculus, Rattus norvegicus [Furbank 1991, MacDonald 2009]
- ATP (72% inhibition, 2 mM ATP, 0.01 mM CoA, 1 mM malate, 2 mM NAD+, 4 mM Mn2+); Atriplex spongiosa [Furbank 1991]
- ATP (allosteric inhibition); Escherichia coli [Cook 1983]
- ATP (competitive inhibition); Rattus norvegicus [Sauer 1973]
- ATP (more effective in the presence of Mn2+ than in the presence of Mg2+, 50% inhibition with 1.6 mM Mn2+ and 3.9 mM in the presence of Mg2+ respectively); Escherichia coli [Milne 1979]
- Ca2+; Sinorhizobium meliloti [Driscoll 1997]
- Cl- (competitive vs. malate and NAD+); Ascaris suum [Park 1984]
- CoA; Escherichia coli W [Yamaguchi M.; Tokushige 1973]
- CoA (50% inhibition with 0.75 mM CoA in the presence of Mg2+ and 3.4 mM in the presence of Mn2+); Escherichia coli [Milne 1979]
- CoA (allosteric inhibition); Escherichia coli [Cook 1983]
- CoA (in the absence of L-aspartate 50% inhibition with 0.22 mM CoA, in the presence of 2 mM L-aspartate 50% inhibition with 1.1 mM); Escherichia coli W [Yamaguchi 1974]
- Cu2+; Sinorhizobium meliloti [Driscoll 1997]
- Cu2+ (0.025 mM, 70% activity lost after 5 min); Escherichia coli W [Yamaguchi M.; Tokushige 1973]
- D-malate (competitive inhibition); Escherichia coli W [Yamaguchi M.; Tokushige 1973]
- diethyldicarbonate (80% inactivation after treatment with 5 mM diethyldicarbonate for 25 min, biphasic inactivation, 40-50% inactivation in first phase, 1-2 histidine residues are acylated by diethyldicarbonate, 250 mM malate provides complete protection, 50% protection with 50 mM MgSO4, 55% enzyme activity is restored with 0.5 M hydroxylamine); Ascaris suum [Rao 1985]
- iodoacetate (complete inactivation); Ascaris suum [Kiick 1984]
- iodoacetate (inhibition of decarboxylation activity); Escherichia coli [Yamaguchi 1979]
- malonate (competitive inhibition); Escherichia coli W [Yamaguchi M.; Tokushige 1973]
- N-acetyl-1-(5-O-phosphono-beta-D-ribofuranosyl)-1H-1,2,3-triazol-4-amine; Escherichia coli [Hou 2011]
- N-benzoyl-1-(5-O-phosphono-beta-D-ribofuranosyl)-1H-1,2,3-triazol-4-amine; Escherichia coli [Hou 2011]
- N-ethylmaleimide (L-malate and tartronate strongly protect the enzyme in the presence of MnCl2 and NAD+, 80% inhibition of decarboxylation activity, 10fold increase in reduction activity); Escherichia coli [Yamaguchi 1979]
- N-ethylmaleimide (sulfhydryl reagent, rapid and complete loss of activity, presence of Mg2+ or Mn2+ enhances inactivation rate); Ascaris suum [Kiick 1984]
- oxaloacetate (1 mM, 80% inhibition at pH 7.5, 50% inhibition at pH 7.0); Ascaris suum [Landsperger 1976]
- oxaloacetate (50% inhibition with 0.09 mM); Escherichia coli W [Yamaguchi M.; Tokushige 1973]
- p-(chloromercuri)benzoate; Escherichia coli [Yamaguchi 1979]
- p-(chloromercuri)benzoate (0.0025 mM, 80% inhibition within 2 min); Escherichia coli W [Yamaguchi M.; Tokushige 1973]
- p-(chloromercuri)benzoate (complete inactivation); Ascaris suum [Kiick 1984]
- succinate (0.005 mM, slight inhibition); Citrobacter freundii, Escherichia coli B, Escherichia coli K-12, Escherichia coli W, Klebsiella aerogenes [Iwakura 1978]
- Tartronate (competitive inhibition vs. malate, noncompetitve vs. NAD+); Ascaris suum [Park 1984]
- tiglic acid (5.22 mM, competitive inhibitor, 58% inhibition at pH 7.5, 52% inhibition at pH 7.0); Ascaris suum [Landsperger 1976]
- UTP; Panicum miliaceum [Furbank 1991]
- UTP (25% inhibition, 0.01 mM CoA, 1 mM malate, 2 mM NAD+, 4 mM Mn2+); Atriplex spongiosa [Furbank 1991]
- Zn2+ (5 mM ZnCl2); Sinorhizobium meliloti [Driscoll 1997]

KM:
- cytosolic NADP+-dependent malic enzyme (c-NADP-ME) is neither a cooperative nor an allosteric enzyme; Homo sapiens [Hsieh 2014]
- 0.004 mM for NAD+ (pH 9.0); Ascaris suum [Park 1984]
- 0.011 mM for NAD+ (native enzyme); Ascaris suum [Chooback 1997]
- 0.011 mM for NAD+ (pH 7.3); Ascaris suum [Park 1984]
- 0.015 mM for NAD+ (recombinant enzyme); Ascaris suum [Chooback 1997]
- 0.025 mM for NADH (reduction of oxaloacetate); Escherichia coli [Yamaguchi 1979]
- 0.046 mM for NAD+ (in the presence of 5 mM L-aspartate); Escherichia coli W [Yamaguchi 1974]
- 0.05 mM for NAD+; Lactiplantibacillus plantarum [Schutz 1973]
- 0.055 mM for NAD+; Escherichia coli W [Yamaguchi M.; Tokushige 1973]
- 0.058 mM for NAD+ (in the presence of 0.5 mM L-aspartate); Escherichia coli W [Yamaguchi 1974]
- 0.06 mM for NAD+ (at pH 6.5, 7.0 and 7.5); Ascaris suum [Landsperger 1976]
- 0.063 mM for NAD+ (decarboxylation of L-malate); Escherichia coli [Yamaguchi 1979]
- 0.071 mM for NAD+ (nearly hyperbolic NAD+ saturation curve); Escherichia coli W [Yamaguchi 1974]
- 0.09 mM for NAD+ (mutant enzyme L310R/R346A/Q401C, pH and temperature not specified in the publication); Escherichia coli [Liu 2021]
- 0.097 mM for NAD+ (pH 7.2, 25°C, recombinant enzyme); Escherichia coli K-12 [Wang 2007]
- 0.12 mM for Mn2+; Lactiplantibacillus plantarum [Schutz 1973]
- 0.13 mM for nicotinamide cytosine dinucleotide (mutant enzyme L310R/Q401C, pH and temperature not specified in the publication); Escherichia coli [Liu 2021]
- 0.142 mM for NAD+; Sinorhizobium meliloti [Driscoll 1997]
- 0.19 mM for L-malate (in the presence of 1 mM L-aspartate, pH 7.9); Escherichia coli W [Yamaguchi 1974]
- 0.22 mM for L-malate (in the presence of 2 mM L-aspartate, pH 5.5); Escherichia coli W [Yamaguchi 1974]
- 0.26 mM for L-malate (in the absence of L-aspartate, pH 5.5); Escherichia coli W [Yamaguchi 1974]
- 0.27 mM for NAD+ (wild type enzyme, pH and temperature not specified in the publication); Escherichia coli [Liu 2021]
- 0.29 mM for nicotinamide cytosine dinucleotide (mutant enzyme L310R/R346Y/Q401C, pH and temperature not specified in the publication); Escherichia coli [Liu 2021]
- 0.3 mM for NADH (pH 7.4, 30°C, recombinant mutant K57S/E59N/K73E/D102S); Homo sapiens [Hsieh 2014]
- 0.3 mM for NADH (pH 7.4, 30°C, recombinant mutant K57S/E59N/K73E/D102S with 5 mM fumarate); Homo sapiens [Hsieh 2014]
- 0.3 mM for NADH (pH 7.4, 30°C, recombinant wild-type with 5 mM fumarate); Homo sapiens [Hsieh 2014]
- 0.32 mM for Mn2+; Escherichia coli W [Yamaguchi M.; Tokushige 1973]
- 0.39 mM for NAD+; Eleusine indica [Rhathnam 1978]
- 0.4 mM for L-malate; Proteus vulgaris, Escherichia coli W [Iwakura 1978, Yamaguchi M.; Tokushige 1973]
- 0.4 mM for L-malate (in the absence of L-aspartate, pH 7.9); Escherichia coli W [Yamaguchi 1974]
- 0.42 mM for (S)-malate (pH 7.2, 25°C, recombinant enzyme); Escherichia coli K-12 [Wang 2007]
- 0.44 mM for nicotinamide cytosine dinucleotide (mutant enzyme L310R/R346K/Q401C, pH and temperature not specified in the publication); Escherichia coli [Liu 2021]
- 0.45 mM for L-malate (decarboxylation of L-malate); Escherichia coli [Yamaguchi 1979]
- 0.45 mM for NAD+; Panicum miliaceum [Rhathnam 1978]
- 0.46 mM for NAD+; Digitaria sanguinalis [Rhathnam 1978]
- 0.48 mM for NAD+; Zea mays [Rhathnam 1978]
- 0.49 mM for NAD+; Megathyrsus maximus [Rhathnam 1978]
- 0.5 mM for L-malate; Erwinia aroidea [Iwakura 1978]
- 0.5 mM for NAD+; Saccharomyces cerevisiae [Fuck 1973]
- 0.51 mM for NAD+; Eriochloa borumensis [Rhathnam 1978]
- 0.58 mM for L-malate (in the presence of 2 mM L-aspartate, pH 8.5); Escherichia coli W [Yamaguchi 1974]
- 0.7 mM for L-malate; Escherichia coli W [Iwakura 1978]
- 0.76 mM for NAD+ (mutant enzyme L310R/R346D/Q401C, pH and temperature not specified in the publication); Escherichia coli [Liu 2021]
- 0.8 mM for L-malate; Citrobacter freundii [Iwakura 1978]
- 1 mM for L-malate; Escherichia coli K-12 [Iwakura 1978]
- 1 mM for L-malate (native enzyme); Ascaris suum [Chooback 1997]
- 1.1 mM for L-malate; Rattus norvegicus [Sauer 1973]
- 1.1 mM for L-malate (recombinant enzyme); Ascaris suum [Chooback 1997]
- 1.11 mM for NAD+ (mutant enzyme L310R/R346Y/Q401C, pH and temperature not specified in the publication); Escherichia coli [Liu 2021]
- 1.18 mM for L-malate (pH 7.3); Ascaris suum [Park 1984]
- 1.2 mM for L-malate; Escherichia coli B [Iwakura 1978]
- 1.34 mM for L-malate; Panicum miliaceum [Rhathnam 1978]
- 1.4 mM for L-malate (in the absence of L-aspartate, pH 8.5); Escherichia coli W [Yamaguchi 1974]
- 1.4 mM for NADH (pH 7.4, 30°C, recombinant wild-type); Homo sapiens [Hsieh 2014]
- 1.63 mM for L-malate; Megathyrsus maximus [Rhathnam 1978]
- 1.76 mM for L-malate; Eleusine indica [Rhathnam 1978]
- 1.96 mM for L-malate; Panicum miliaceum [Rhathnam 1978]
- 10.24 mM for nicotinamide cytosine dinucleotide (mutant enzyme L310R/R346F/Q401C, pH and temperature not specified in the publication); Escherichia coli [Liu 2021]
- 102 mM for nicotinamide cytosine dinucleotide (mutant enzyme L310R, pH and temperature not specified in the publication); Escherichia coli [Liu 2021]
- 15.6 mM for (S)-malate (pH 7.4, 30°C, recombinant wild-type enzyme); Homo sapiens [Hsieh 2014]
- 17.2 mM for NAD+ (mutant enzyme L310R/Q401C, pH and temperature not specified in the publication); Escherichia coli [Liu 2021]
- 2.1 mM for oxaloacetate (reduction of oxaloacetate); Escherichia coli [Yamaguchi 1979]
- 2.15 mM for L-malate; Digitaria sanguinalis [Rhathnam 1978]
- 2.2 mM for L-malate; Agrobacterium tumefaciens [Iwakura 1978]
- 2.21 mM for L-malate; Zea mays [Rhathnam 1978]
- 2.3 mM for NADP+; Escherichia coli W [Yamaguchi M.; Tokushige 1973]
- 2.31 mM for NAD+ (mutant enzyme L310R/R346K/Q401C, pH and temperature not specified in the publication); Escherichia coli [Liu 2021]
- 3 mM for (S)-malate (pH 7.4, 30°C, recombinant mutant K57S/E59N/K73E/D102S); Homo sapiens [Hsieh 2014]
- 3.1 mM for L-malate (in the presence of 0.5 mM ATP); Rattus norvegicus [Sauer 1973]
- 3.6 mM for (S)-malate (pH 7.4, 30°C, recombinant mutant K57S/E59N/K73E/D102S with 5 mM fumarate); Homo sapiens [Hsieh 2014]
- 4.3 mM for L-malate; Klebsiella aerogenes [Iwakura 1978]
- 4.6 mM for (S)-malate (pH 7.4, 30°C, recombinant wild-type enzyme with 5 mM fumarate); Homo sapiens [Hsieh 2014]
- 4.8 mM for oxaloacetate (decarboxylation of oxaloacetate); Escherichia coli [Yamaguchi 1979]
- 4.83 mM for NAD+ (mutant enzyme L310R/R346F/Q401C, pH and temperature not specified in the publication); Escherichia coli [Liu 2021]
- 5 mM for NAD+ (mutant enzyme L310R, pH and temperature not specified in the publication); Escherichia coli [Liu 2021]
- 5 mM for nicotinamide cytosine dinucleotide (mutant enzyme L310R/R346A/Q401C, pH and temperature not specified in the publication); Escherichia coli [Liu 2021]
- 5 mM for oxaloacetate; Escherichia coli W [Yamaguchi M.; Tokushige 1973]
- 5.2 mM for L-malate (pH 9.0); Ascaris suum [Park 1984]
- 5.32 mM for nicotinamide cytosine dinucleotide (mutant enzyme L310R/R346D/Q401C, pH and temperature not specified in the publication); Escherichia coli [Liu 2021]
- 50 mM for L-malate; Saccharomyces cerevisiae [Fuck 1973]
- 7.3 mM for L-malate (in the presence of 1.0 mM ATP); Rattus norvegicus [Sauer 1973]
- 8 mM for L-malate; Lactiplantibacillus plantarum [Schutz 1973]
- 8.6 mM for L-malate; Sinorhizobium meliloti [Driscoll 1997]
- 9.4 mM for nicotinamide cytosine dinucleotide (wild type enzyme, pH and temperature not specified in the publication); Escherichia coli [Liu 2021]

Enzyme: EC 1.1.1.38: malate dehydrogenase (oxaloacetate-decarboxylating).
Synonyms: m-NAD(P)-ME, maeA, malic enzyme, malic enzyme 2, ME2, MHD, mitochondrial malic enzyme ME2, mitochondrial NAD(P) malic enzyme, mitochondrial NAD(P) malic enzyme ME2, mitochondrial NAD(P)+-dependent malic enzyme, mitochondrial NAD-malic enzyme, NAD+-dependent malic enzyme, NAD-dependent ME, NAD-malic enzyme, NAD-ME, NAD-specific malic enzyme, NADH-dependent malic enzyme, pyruvic-malic carboxylase
BRENDA pathways: C4 and CAM-carbon fixation; L-lactaldehyde degradation; alanine metabolism; citric acid cycle; gluconeogenesis; lactate fermentation; methylaspartate cycle; photosynthesis
KEGG pathways: Biosynthesis of secondary metabolites; Carbon fixation in photosynthetic organisms; Glycolysis / Gluconeogenesis; Glyoxylate and dicarboxylate metabolism; Methane metabolism; Microbial metabolism in diverse environments; Pyruvate metabolism
MetaCyc pathways: (S)-lactate fermentation to propanoate, acetate and hydrogen; Bifidobacterium shunt; C4 photosynthetic carbon assimilation cycle, NAD-ME type; C4 photosynthetic carbon assimilation cycle, NADP-ME type; C4 photosynthetic carbon assimilation cycle, PEPCK type; L-carnitine degradation II; L-malate degradation II; TCA cycle I (prokaryotic); TCA cycle II (plants and fungi); TCA cycle III (animals); TCA cycle IV (2-oxoglutarate decarboxylase); TCA cycle V (2-oxoglutarate synthase); TCA cycle VIII (Chlamydia); anaerobic energy metabolism (invertebrates, cytosol); anaerobic energy metabolism (invertebrates, mitochondrial); chitin deacetylation; formaldehyde assimilation I (serine pathway); gluconeogenesis I; gluconeogenesis III; glyoxylate cycle; heterolactic fermentation; incomplete reductive TCA cycle; malate/L-aspartate shuttle pathway; methylaspartate cycle; methylgallate degradation; mixed acid fermentation; protocatechuate degradation I (meta-cleavage pathway); pyruvate fermentation to (S)-lactate; pyruvate fermentation to propanoate I; reductive TCA cycle I; reductive TCA cycle II; superpathway of glucose and xylose degradation; superpathway of glyoxylate cycle and fatty acid degradation; syringate degradation
Protein:
- Ascaris suum, Mangifera indica, Schizosaccharomyces pombe, Sinorhizobium meliloti, Atriplex spongiosa, Panicum miliaceum, Urochloa panicoides, Escherichia coli, Digitaria sanguinalis, Eleusine indica, Eriochloa borumensis, Megathyrsus maximus, Zea mays, Agrobacterium tumefaciens, Citrobacter freundii, Clostridium tetanomorphum, Erwinia aroidea, Escherichia coli B, Escherichia coli K-12, Escherichia coli W, Klebsiella aerogenes, Klebsiella aerogenes IFO 3320, Proteus vulgaris, Lactiplantibacillus plantarum, Lactiplantibacillus plantarum B38, Leuconostoc mesenteroides, Saccharomyces cerevisiae, Rattus norvegicus, Amaranthus cruentus, Portulaca oleracea, Brevundimonas diminuta, Brevundimonas diminuta IFO13182 [Chooback 1997, Srivatava 1996, Viljoen 1998, Karsten 1994, Driscoll 1993, Furbank 1991, Rao 1985, Park 1986, Park 1984, Kiick 1984, Cook 1983, Yamaguchi 1979, Milne 1979, Rhathnam 1978, Iwakura 1978, Yamaguchi 1974, Schutz 1973, Fuck 1973, Yamaguchi M.; Tokushige 1973, Sauer 1973, Kaufman 1951, Sawada 2002, Lara 2004, Wang 2007, MacDonald 2009]
- further papers [Zheng 2009]
- now Sinorhizobium meliloti; Sinorhizobium meliloti [Driscoll 1997]
- parasitic roundwurm; Ascaris suum [Landsperger 1976]
- maeA (P26616); Escherichia coli [Hou 2011, Skorokhodova 2018, Liu 2021]
- Me2 (A0A0G2K502); Rattus norvegicus [Hasan 2015]
- ME2 (P23368); Homo sapiens [MacDonald 2009, Hsieh 2014]
- Me2 (Q99KE1); Mus musculus [MacDonald 2009, Lee 2020]
- P27443; Ascaris suum [Aktas 2008]

References:
[Driscoll 1997] Driscoll, B.T.; Finan, T.M. Properties of NAD+ and NADP+-depemndent malic enzymes of Rhizobium (Sinorhizobium) meliloti and differential expression of their genes in nitrogen-fixing bacteroids (1997), Microbiology, 143, 489-498.
[Chooback 1997] Chooback, L.; Karsten, W.E.; Kulkarni, G.; Nalabolu, S.R.; Harris, B.G.; Cook, P.F. Expression, purification, and characterization of the recombinant NAD-malic renzyme from Ascaris suum (1997), Protein Expr. Purif., 10, 51-54.
[Srivatava 1996] Srivatava, G.C.; Yanru, Z.Y.; Pandey, M.; Prasad, N.K. Effect of silver nitrate on activity of malic enzyme during ripening in mango, Mangifera indica L. (1996), Indian J. Exp. Biol., 34, 575-576.
[Viljoen 1998] Viljoen, M.; van der Merwe, M.; Subden, R.E.; van Vuuren, H.J.J. Mutation of Gly-444 inactivates the S. pombe malic enzyme (1998), FEMS Microbiol. Lett., 167, 157-162.
[Karsten 1994] Karsten, W.E.; Cook, P.F. Stepwise versus concerted oxidative decarboxylation catalyzed by malic enzyme: a reinvestigation (1994), Biochemistry, 33, 2096-2103.
[Driscoll 1993] Driscoll, B.T.; Finan, T.M. NAD+-dependent malic enzyme of Rhizobium meliloti is required for symbiotic nitrogen fixation (1993), Mol. Microbiol., 7, 865-873.
[Furbank 1991] Furbank, R.T.; Agostino, A.M.; Hatch, M.D. Regulation of C4 photosynthesis: modulation of mitochondrial NAD-malic enzyme by adenylates (1991), Arch. Biochem. Biophys., 289, 376-381.
[Rao 1985] Rao, J.G.S.; Harris, B.G.; Cook, P.F. Diethylpyrocarbonate inactivation of NAD-malic enzyme from Ascaris suum (1985), Arch. Biochem. Biophys., 241, 67-74.
[Park 1986] Park, S-H.; Harris, B.G.; Cook, P.F. pH Dependence of kinetic parameters for oxalacetate decarboxylation and pyruvate reduction reactions catalyzed by malic enzyme (1986), Biochemistry, 25, 3752-3759.
[Park 1984] Park, S-H.; Kiick, D.M.; Harris, B.G.; Cook, P.F. Kinetic mechanism in the direction of oxidative decarboxylation for NAD-malic enzyme from Ascaris suum (1984), Biochemistry, 23, 5446-5453.
[Kiick 1984] Kiick, D.M.; Allen, B.L.; Rao, J.G.S.; Harris, B.G.; Cook, P.F. Determination of dissociation constants for enzyme-reactant complexes for NAD-malic enzyme by modulation of the thiol inactivation rate (1984), Biochemistry, 23, 5454-5459.
[Cook 1983] Cook, R.A. Distinct metal cofactor-induced conformational states in the NAD-specific malic enzyme of Escherichia coli as revealed by proteolysis studies (1983), Biochim. Biophys. Acta, 749, 198-203.
[Yamaguchi 1979] Yamaguchi, M. Studies on regulatory functions of malic enzymes. IV. Effects of sulfhydryl group modification on the catalytic function of NAD-linked malic enzyme from Escherichia coli (1979), J. Biochem., 86, 325-333.
[Milne 1979] Milne, J.A.; Cook, R.A. Role of metal cofactors in enzyme regulation. Differences in the regulatory properties of the Escherichia coli nicotinamide adenine dinucleotide specific malic enzyme depending on whether Mg2+ or Mn2+ serves as divalent cation (1979), Biochemistry, 18, 3605-3610.
[Rhathnam 1978] Rhathnam, C.K.M. Studies with isolated bundle sheath mitochondria. Evidence for NAD-malic enzyme-catalyzed decarboxylation of C4 acids in species representing the three C4 metabolic subtypes (1978), FEBS Lett., 96, 367-372.
[Iwakura 1978] Iwakura, M.; Tokushige, M.; Katsuki, H.; Muramatsu, S. Studies on regulatory functions of malic enzymes. V. Comparative studies of malic enzymes in bacteria (1978), J. Biochem., 83, 1387-1394.
[Landsperger 1976] Landsperger, W.J.; Harris, B.G. NAD+-malic enzyme. Regulatory properties of the enzyme from Ascaris suum (1976), J. Biol. Chem., 251, 3599-3602.
[Yamaguchi 1974] Yamaguchi, M.; Tokushige, M.; Takeo, K.; Katsuki, H. Studies on the regulatory functions of malic enzymes: III. Regulatory effects of L-aspartate, Coenzyme A, and divalent metal ions on NAD-linked malic enzyme from Escherichia coli (1974), J. Biochem., 76, 1259-1268.
[Schutz 1973] Schutz, M.; Radler, F. Das "Malatenzym" von Lactobacillus plantarum und Leuconostoc mesenteroides (1973), Arch. Mikrobiol., 91, 183-202.
[Fuck 1973] Fuck, E.; Stärk, G.; Radler, F. -pfelsäurestoffwechsel bei Saccharomyces II. Anreicherung und Eigenschaften eines Malatenzymes (1973), Arch. Mikrobiol., 89, 223-231.
[Yamaguchi M.; Tokushige 1973] Yamaguchi M.; Tokushige, M.; Katsuki, H. Studies on regulatory functions of malic enzymes II. Purification and molecular properties of nicotinamide adenine dinucleotide-linked malic enzyme from Escherichia coli (1973), J. Biochem., 73, 169-180.
[Sauer 1973] Sauer, L.A. An NAD- and NADP-dependent malic enzyme with regulatory properties in rat liver and adrenal cortex mitochondrial fractions (1973), Biochem. Biophys. Res. Commun., 50, 524-531.
[Kaufman 1951] Kaufman, S.; Korkes, S.; del Campillo, A. Biosynthesis of dicarboxylic acids by carbon dioxide filtration V. Further study of the "malic" enzyme of Lactobacillus arabinosus (1951), J. Biol. Chem., 192, 301-312.
[Sawada 2002] Sawada, S.; Sakamoto, T.; Sato, M.; Kasai, M.; Usuda, H. Photosynthesis with single-rooted Amaranthus leaves. II. Regulation of ribulose-1,5-bisphosphate carboxylase, phosphoenolpyruvate carboxylase, NAD-malic enzyme and NAD-malate dehydrogenase and coordination between PCR and C4 photosynthetic metabolism in response to changes in the source-sink balance (2002), Plant Cell Physiol., 43, 1293-1301.
[Lara 2004] Lara, M.V.; Drincovich, M.F.; Andreo, C.S. Induction of a crassulacean acid-like metabolism in the C(4) succulent plant, Portulaca oleracea L: study of enzymes involved in carbon fixation and carbohydrate metabolism (2004), Plant Cell Physiol., 45, 618-626.
[Aktas 2008] Aktas, D.F.; Cook, P.F. Proper positioning of the nicotinamide ring is crucial for the Ascaris suum malic enzyme reaction (2008), Biochemistry, 47, 2539-2546.
[Wang 2007] Wang, J.; Tan, H.; Zhao, Z.K. Over-expression, purification, and characterization of recombinant NAD-malic enzyme from Escherichia coli K12 (2007), Protein Expr. Purif., 53, 97-103.
[MacDonald 2009] MacDonald, M.J.; Longacre, M.J.; Kendrick, M.A. Mitochondrial malic enzyme (ME2) in pancreatic islets of the human, rat and mouse and clonal insulinoma cells (2009), Arch. Biochem. Biophys., 488, 100-104.
[Zheng 2009] Zheng, H.; Ohno, Y.; Nakamori, T.; Suye, S. Production of L-malic acid with fixation of HCO3(-) by malic enzyme-catalyzed reaction based on regeneration of coenzyme on electrode modified by layer-by-layer self-assembly method (2009), J. Biosci. Bioeng., 107, 16-20.
[Hou 2011] Hou, S.; Liu, W.; Ji, D.; Zhao, Z.K. Efficient synthesis of triazole moiety-containing nucleotide analogs and their inhibitory effects on a malic enzyme (2011), Bioorg. Med. Chem. Lett., 21, 1667-1669.
[Hsieh 2014] Hsieh, J.; Li, S.; Chen, M.; Yang, P.; Chen, H.; Chan, N.; Liu, J.; Hung, H. Structural characteristics of the nonallosteric human cytosolic malic enzyme (2014), Biochim. Biophys. Acta, 1844, 1773-1783.
[Hasan 2015] Hasan, N.M.; Longacre, M.J.; Stoker, S.W.; Kendrick, M.A.; MacDonald, M.J. Mitochondrial malic enzyme 3 is important for insulin secretion in pancreatic beta-cells (2015), Mol. Endocrinol., 29, 396-410.
[Skorokhodova 2018] Skorokhodova, A.; Gulevich, A.; Debabov, V. Inactivation of malic enzymes improves the anaerobic production of four-carbon dicarboxylic acids by recombinant Escherichia coli strains expressing pyruvate carboxylase (2018), Appl. Biochem. Microbiol., 54, 849-854 .
[Lee 2020] Lee, W.; Ji, X.; Nissim, I.; Long, F. Malic enzyme couples mitochondria with aero32905773bic glycolysis in osteoblasts (2020), Cell Rep., 32, 108108 .
[Liu 2021] Liu, Y.; Guo, X.; Liu, W.; Wang, J.; Zhao, Z.K. Structural insights into malic enzyme variants favoring a non-natural redox cofactor (2021), ChemBioChem, 22, 1765-1768 .